# TPM3 (tropomyosin 3)

Organism: Homo sapiens
Source: PhosphoSitePlus regulatory sites

Modified sites with a known effect (1):
- S284 phosphorylation: HALNDMTsI______ | domain Tropomyosin | process: cytoskeletal reorganization | PMID 32977471

Protein type: Actin-binding; Contractile; Cytoskeletal; Motility/polarity/chemotaxis; Motor; Oncoprotein
UniProt: P06753
